Reaction: 3-Hydroxy-3-methylglutaryl-CoA <-> Acetyl-CoA + Acetoacetate (SABIO-RK)

Anas platyrhynchos: hydroxymethylglutaryl-CoA lyase (EC 4.1.3.4). Source: S-(3-Oxobutyl)coenzyme A. Interactions with acetoacetyl coenzyme A utilizing enzymes (PMID 6120940).
  - 3-Hydroxy-3-methylglutaryl-CoA => Acetyl-CoA + Acetoacetate; tissue liver; inhibited by S-(4-Carboxy-3-hydroxy-isoamyl)-CoA; rate law Competitive inhibition; pH 8.2, 30 °C; concentration(S-(4-Carboxy-3-hydroxy-isoamyl)-CoA) 0 to 0.00033 M, Km(3-Hydroxy-3-methylglutaryl-CoA) 8e-06 M, concentration(unknown compound) 3.4e-06 mg/ml, Ki(S-(4-Carboxy-3-hydroxy-isoamyl)-CoA) 8e-05 M
Anas platyrhynchos: hydroxymethylglutaryl-CoA lyase (EC 4.1.3.4). Source: Purification and characterization of avian liver 3-hydroxy-3-methylglutaryl coenzyme A lyase (PMID 891957).
  - 3-Hydroxy-3-methylglutaryl-CoA => Acetyl-CoA + Acetoacetate; tissue liver; activated by Mg2+; rate law Michaelis-Menten; pH 8.2, 30 °C; Km(3-Hydroxy-3-methylglutaryl-CoA) 8e-06 M, concentration(Mg2+) 0.01 M, concentration(3-Hydroxy-3-methylglutaryl-CoA) 0 to 0.00045 M, kcat 158 s^-1, Vmax 0.00585 katal g^-1
Homo sapiens: hydroxymethylglutaryl-CoA lyase (EC 4.1.3.4).
  - 3-Hydroxy-3-methylglutaryl-CoA => Acetoacetate + Acetyl-CoA; recombinant; pH 8.2, 30 °C; concentration(Mg2+) 0.01 M, kcat 108 s^-1, Vmax 0.003183 ± 0.0001667 mol s^-1 g^-1, Km(3-Hydroxy-3-methylglutaryl-CoA) 4.8e-05 ± 6e-06 M, kcat/Km(3-Hydroxy-3-methylglutaryl-CoA) 2.27e+06 M^-1 s^-1
  - 3-Hydroxy-3-methylglutaryl-CoA => Acetyl-CoA + Acetoacetate; rate law Competitive inhibition; recombinant; pH 8.2, 30 °C; concentration(3-Hydroxyglutaryl-CoA) 0 ± 0.0024 M, Ki(3-Hydroxyglutaryl-CoA) 0.00034 ± 4.8e-05 M, concentration(Mg2+) 0.01 M, concentration(3-Hydroxy-3-methylglutaryl-CoA) 6e-05 ± 0.003 M
  - 3-Hydroxy-3-methylglutaryl-CoA => Acetoacetate + Acetyl-CoA; recombinant; pH 8.2, 30 °C; concentration(3-Hydroxy-3-methylglutaryl-CoA) 0.0002 M, Km(Mg2+) 0.0002 ± 2e-05 M
  - 3-Hydroxy-3-methylglutaryl-CoA => Acetyl-CoA + Acetoacetate; recombinant; pH 8.2, 30 °C; Km(Mn2+) 1.8e-07 ± 4e-08 M, concentration(3-Hydroxy-3-methylglutaryl-CoA) 0.0002 M
  - 3-Hydroxy-3-methylglutaryl-CoA => Acetyl-CoA + Acetoacetate; recombinant; pH 9.25, 37 °C; Km(3-Hydroxy-3-methylglutaryl-CoA) 0.0031 M, concentration(unknown compound) 0.008 mg/ml, Vmax 0.002639 s^-1, concentration(3-Hydroxy-3-methylglutaryl-CoA) 0.0004 to 0.0064 M
  - 3-Hydroxy-3-methylglutaryl-CoA => Acetoacetate + Acetyl-CoA; rate law Michaelis-Menten; recombinant; pH 8.2, 30 °C; Km(Mn2+) 1.8e-07 ± 6e-08 M, concentration(unknown compound) 3e-09 M
Homo sapiens: hydroxymethylglutaryl-CoA lyase (EC 4.1.3.4), HMGCL (P35914). Source: Evaluation of 3-hydroxy-3-methylglutaryl-coenzyme A lyase arginine-41 as a catalytic residue: use of acetyldithio-coenzyme A to monitor product enolization (PMID 15122894).
  - 3-Hydroxy-3-methylglutaryl-CoA => Acetoacetate + Acetyl-CoA; activated by Mg2+; rate law Michaelis-Menten; recombinant; pH 8.2, 30 °C; Km(Mg2+) 0.0002 M, Km(3-Hydroxy-3-methylglutaryl-CoA) 4.8e-05 ± 6e-06 M, concentration(3-Hydroxy-3-methylglutaryl-CoA) 0 to 0.00045 M, Vmax 0.003183 ± 0.0001667 katal g^-1, concentration(Mg2+) 0.01 M
  - 3-Hydroxy-3-methylglutaryl-CoA => Acetoacetate + Acetyl-CoA; activated by Mg2+
  - 3-Hydroxy-3-methylglutaryl-CoA => Acetyl-CoA + Acetoacetate; rate law Product inhibition; recombinant; pH 8.2, 30 °C; Ki(Acetoacetate) 0.021 M
  - 3-Hydroxy-3-methylglutaryl-CoA => Acetyl-CoA + Acetoacetate; inhibited by Acetyldithio-CoA; rate law Inhibition; recombinant; pH 8.2, 30 °C; Ki(Acetyldithio-CoA) 0.00017 M
Homo sapiens: hydroxymethylglutaryl-CoA lyase (EC 4.1.3.4), HMGCL (P35914). Source: C-terminal end and aminoacid Lys48 in HMG-CoA lyase are involved in substrate binding and enzyme activity (PMID 17459752).
  - 3-Hydroxy-3-methylglutaryl-CoA => Acetyl-CoA + Acetoacetate; tissue lymphocyte; recombinant; pH 9.25, 37 °C; concentration(3-Hydroxy-3-methylglutaryl-CoA) 0 to 0.002 M, specific enz. activity 0.0028 mol s^-1 g^-1, Km(3-Hydroxy-3-methylglutaryl-CoA) 7e-05 M, concentration(unknown compound) 0.0014 mg/ml
  - 3-Hydroxy-3-methylglutaryl-CoA => Acetyl-CoA + Acetoacetate; tissue lymphocyte
Homo sapiens: hydroxymethylglutaryl-CoA lyase (EC 4.1.3.4), HMGCL (P35914). Source: Characterization of a novel HMG-CoA lyase enzyme with a dual location in endoplasmic reticulum and cytosol (PMID 22847177).
  - 3-Hydroxy-3-methylglutaryl-CoA => Acetyl-CoA + Acetoacetate; cofactor Mg2+; rate law Michaelis-Menten; recombinant; pH 9, 30 °C; concentration(Mg2+) 0.01 M, Vmax 8.333e-07 ± 6.667e-08 mol s^-1 g^-1, Km(3-Hydroxy-3-methylglutaryl-CoA) 2.5e-05 ± 2e-06 M, concentration(3-Hydroxy-3-methylglutaryl-CoA) 0 to 0.00045 M
  - 3-Hydroxy-3-methylglutaryl-CoA => Acetoacetate + Acetyl-CoA; cofactor Mg2+; rate law Michaelis-Menten; recombinant; pH 8, 30 °C; concentration(3-Hydroxy-3-methylglutaryl-CoA) 0 to 0.00045 M, Vmax 2.417e-06 ± 8.333e-08 mol s^-1 g^-1, Km(3-Hydroxy-3-methylglutaryl-CoA) 0.00014 ± 6e-06 M, concentration(Mg2+) 0.01 M
  - 3-Hydroxy-3-methylglutaryl-CoA => Acetyl-CoA + Acetoacetate; tissue testis; cofactor Mg2+; rate law Michaelis-Menten; pH 9, 30 °C; concentration(Mg2+) 0.01 M, concentration(3-Hydroxy-3-methylglutaryl-CoA) 0 to 0.00045 M, Km(3-Hydroxy-3-methylglutaryl-CoA) 0.000175 ± 5e-06 M, Vmax 2.833e-09 ± 3.333e-10 mol s^-1 g^-1
  - 3-Hydroxy-3-methylglutaryl-CoA => Acetyl-CoA + Acetoacetate; tissue testis; cofactor Mg2+; rate law Michaelis-Menten; pH 8, 30 °C; concentration(Mg2+) 0.01 M, Km(3-Hydroxy-3-methylglutaryl-CoA) 0.0002 ± 5e-06 M, Vmax 1.333e-09 ± 3.333e-10 mol s^-1 g^-1, concentration(3-Hydroxy-3-methylglutaryl-CoA) 0 to 0.00045 M
Homo sapiens: hydroxymethylglutaryl-CoA lyase (EC 4.1.3.4), HMGCL (P35914). Source: Evaluation of cysteine 266 of human 3-hydroxy-3-methylglutaryl-CoA lyase as a catalytic residue (PMID 7615532).
  - 3-Hydroxy-3-methylglutaryl-CoA => Acetoacetate + Acetyl-CoA; rate law Michaelis-Menten; recombinant; pH 8.2, 30 °C; Vmax 0.00265 katal g^-1, Km(3-Hydroxy-3-methylglutaryl-CoA) 2.12e-05 M, concentration(3-Hydroxy-3-methylglutaryl-CoA) 5e-06 to 0.0001 M
  - 3-Hydroxy-3-methylglutaryl-CoA => Acetoacetate + Acetyl-CoA
  - 3-Hydroxy-3-methylglutaryl-CoA => Acetyl-CoA + Acetoacetate
  - 3-Hydroxy-3-methylglutaryl-CoA => Acetyl-CoA + Acetoacetate; cofactor Mn2+
  - 3-Hydroxy-3-methylglutaryl-CoA => Acetoacetate + Acetyl-CoA; cofactor Mn2+
  - 3-Hydroxy-3-methylglutaryl-CoA => Acetyl-CoA + Acetoacetate; cofactor Mn2+; recombinant; pH 8.2, 30 °C; concentration(3-Hydroxy-3-methylglutaryl-CoA) 5e-06 to 0.0001 M, concentration(Mn2+) 4e-07 to 1e-05 M, Activation constant(Mn2+) 5e-07 M
Homo sapiens: hydroxymethylglutaryl-CoA lyase (EC 4.1.3.4), HMGCL (P35914). Source: 3-Hydroxy-3-methylglutaryl-CoA lyase: expression and isolation of the recombinant human enzyme and investigation of a mechanism for regulation of enzyme activity (PMID 8027038).
  - 3-Hydroxy-3-methylglutaryl-CoA => Acetyl-CoA + Acetoacetate; activated by Mn2+, Mg2+, 1,4-Dithiothreitol; recombinant; pH 8.2, 30 °C; concentration(Mg2+) 0 to 0.01 M, Km(3-Hydroxy-3-methylglutaryl-CoA) 2.4e-05 M, concentration(1,4-Dithiothreitol) 0.005 M, Km(Mg2+) 0.000233 M, concentration(3-Hydroxy-3-methylglutaryl-CoA) 0 to 0.00045 M, Km(Mn2+) 3.4e-07 M
Homo sapiens: hydroxymethylglutaryl-CoA lyase (EC 4.1.3.4), HMGCL (P35914). Source: Modeling of a mutation responsible for human 3-hydroxy-3-methylglutaryl-CoA lyase deficiency implicates histidine 233 as an active site residue (PMID 8798725).
  - 3-Hydroxy-3-methylglutaryl-CoA => Acetyl-CoA + Acetoacetate; activated by Mg2+; rate law Michaelis-Menten; recombinant; pH 8.2, 30 °C; Vmax 0.00265 katal g^-1, Km(3-Hydroxy-3-methylglutaryl-CoA) 2.4e-05 ± 3.6e-06 M, concentration(3-Hydroxy-3-methylglutaryl-CoA) 1e-05 to 0.0002 M, concentration(unknown compound) 0.0002 mg/ml, concentration(Mg2+) 0.01 M
  - 3-Hydroxy-3-methylglutaryl-CoA => Acetyl-CoA + Acetoacetate; activated by Mg2+
  - 3-Hydroxy-3-methylglutaryl-CoA => Acetoacetate + Acetyl-CoA; activated by Mg2+
  - 3-Hydroxy-3-methylglutaryl-CoA => Acetyl-CoA + Acetoacetate; activated by Mg2+; rate law Michaelis-Menten; recombinant; pH 8.2, 30 °C; concentration(Mg2+) 0.0001 to 0.02 M, concentration(3-Hydroxy-3-methylglutaryl-CoA) 0.0001 M, Vmax 0.00265 katal g^-1, Km(Mg2+) 0.000233 ± 3.5e-05 M
  - 3-Hydroxy-3-methylglutaryl-CoA => Acetyl-CoA + Acetoacetate; activated by Mn2+; rate law Michaelis-Menten; recombinant; pH 8.2, 30 °C; concentration(3-Hydroxy-3-methylglutaryl-CoA) 0.0001 M, concentration(Mn2+) 1.25e-07 to 2e-05 M, Km(Mn2+) 3.4e-07 ± 5.1e-08 M, Vmax 0.00265 katal g^-1
  - 3-Hydroxy-3-methylglutaryl-CoA => Acetoacetate + Acetyl-CoA; activated by Mn2+
  - 3-Hydroxy-3-methylglutaryl-CoA => Acetyl-CoA + Acetoacetate; activated by Mn2+
Homo sapiens: hydroxymethylglutaryl-CoA lyase (EC 4.1.3.4), HMGCLL1 (Q8TB92). Source: Characterization of a novel HMG-CoA lyase enzyme with a dual location in endoplasmic reticulum and cytosol (PMID 22847177).
  - 3-Hydroxy-3-methylglutaryl-CoA => Acetoacetate + Acetyl-CoA; cofactor Mg2+; rate law Michaelis-Menten; recombinant; pH 9, 30 °C; concentration(3-Hydroxy-3-methylglutaryl-CoA) 0 to 0.00045 M, concentration(Mg2+) 0.01 M, Km(3-Hydroxy-3-methylglutaryl-CoA) 4e-05 ± 3e-06 M, Vmax 2e-07 ± 3.333e-08 mol s^-1 g^-1
  - 3-Hydroxy-3-methylglutaryl-CoA => Acetoacetate + Acetyl-CoA; cofactor Mg2+; rate law Michaelis-Menten; recombinant; pH 8, 30 °C; concentration(Mg2+) 0.01 M, concentration(3-Hydroxy-3-methylglutaryl-CoA) 0 to 0.00045 M, Km(3-Hydroxy-3-methylglutaryl-CoA) 7.5e-05 ± 4e-06 M, Vmax 4.167e-07 ± 1.667e-08 mol s^-1 g^-1
  - 3-Hydroxy-3-methylglutaryl-CoA => Acetoacetate + Acetyl-CoA; tissue testis; cofactor Mg2+; rate law Michaelis-Menten; pH 9, 30 °C; concentration(Mg2+) 0.01 M, concentration(3-Hydroxy-3-methylglutaryl-CoA) 0 to 0.00045 M, Vmax 4.5e-10 ± 5e-11 mol s^-1 g^-1, Km(3-Hydroxy-3-methylglutaryl-CoA) 0.00019 ± 7e-06 M
  - 3-Hydroxy-3-methylglutaryl-CoA => Acetyl-CoA + Acetoacetate; tissue testis; cofactor Mg2+; rate law Michaelis-Menten; pH 8, 30 °C; concentration(Mg2+) 0.01 M, concentration(3-Hydroxy-3-methylglutaryl-CoA) 0 to 0.00045 M, Vmax 4e-10 ± 6.667e-11 mol s^-1 g^-1, Km(3-Hydroxy-3-methylglutaryl-CoA) 0.000175 ± 4e-06 M
Homo sapiens: hydroxymethylglutaryl-CoA lyase (EC 4.1.3.4), HMGCLL1 (Q8TB92). Source: Identification and characterization of an extramitochondrial human 3-hydroxy-3-methylglutaryl-CoA lyase (PMID 22865860).
  - 3-Hydroxy-3-methylglutaryl-CoA => Acetyl-CoA + Acetoacetate; cofactor Mg2+; rate law Michaelis-Menten; recombinant; pH 8.2, 30 °C; Km(3-Hydroxy-3-methylglutaryl-CoA) 2.8e-05 ± 3e-06 M, concentration(unknown compound) 3e-09 M, specific enz. activity 0.0025 ± 0.0001 mol s^-1 g^-1, concentration(Mg2+) 0.0025 M
  - 3-Hydroxy-3-methylglutaryl-CoA => Acetyl-CoA + Acetoacetate; cofactor Mg2+; rate law Michaelis-Menten; recombinant; pH 8.2, 30 °C; concentration(unknown compound) 3e-09 M, Km(Mg2+) 4.9e-05 ± 7e-06 M
  - 3-Hydroxy-3-methylglutaryl-CoA => Acetoacetate + Acetyl-CoA; cofactor Mg2+
  - 3-Hydroxy-3-methylglutaryl-CoA => Acetoacetate + Acetyl-CoA; cofactor Mn2+